Organism: Homo sapiens
Source: HTRIdb
Content: experimentally verified transcription factor binding to human genes, grouped by technique and paper

Electrophoretic Mobility Shift Assay, PMID 21393444 (1):
POR

Electrophoretic Mobility Shift Assay, PMID 2480596 (1):
- CGA (glycoprotein hormones, alpha polypeptide)

Transcription factor: THRB (thyroid hormone receptor beta)
